Prickle1 mouse PMID:23420014
Organism: Mus musculus
Type: Gene Ontology causal activity model
Gene products: Prickle1

Activities:
1. activity of Prickle1 [PMID 23420014]
   part of: neuron projection morphogenesis [PMID 23420014]

2. activity of Prickle1 [PMID 23420014]
   part of: dendrite development [PMID 23420014]

3. activity of Prickle1 [PMID 23420014]
   occurs in: glial cell [PMID 23420014]

4. activity of Prickle1 [PMID 23420014]
   occurs in: neuron [PMID 23420014]

5. activity of Prickle1 [PMID 23420014]
   part of: glial cell growth [PMID 23420014]